Reactions of EC class 5.6.2 outside named pathways (BKMS-react)

1. dCTP + H2O = dCDP + phosphate
   enzyme: DNA 5'-3' helicase (EC 5.6.2.3); DNA 3'-5' helicase (EC 5.6.2.4)
   note: natural substrates
   ids: MetaCyc RXN-14216; SABIO-RK 7303; BRENDA BS141341
2. 2'-deoxy-ATP + H2O = 2'-deoxy-ADP + phosphate + H+/out
   enzyme: DNA 5'-3' helicase (EC 5.6.2.3); DNA 3'-5' helicase (EC 5.6.2.4)
   note: natural substrates
   ids: MetaCyc RXN-14214; SABIO-RK 7302; BRENDA BS141408
3. dGTP + H2O = dGDP + phosphate
   enzyme: DNA 5'-3' helicase (EC 5.6.2.3); DNA 3'-5' helicase (EC 5.6.2.4)
   note: natural substrates
   ids: MetaCyc RXN-14217; SABIO-RK 7304; BRENDA BS373042
4. negatively supercoiled DNA = relaxed DNA
   enzyme: DNA topoisomerase (EC 5.6.2.1)
   note: natural substrates, nucleotide
   ids: MetaCyc 5.99.1.2-RXN; BRENDA BS380129
5. double stranded DNA + ATP = negatively supercoiled DNA + ADP + phosphate
   enzyme: DNA topoisomerase (ATP-hydrolysing) (EC 5.6.2.2)
   note: natural substrates, nucleotide
   ids: MetaCyc 5.99.1.3-RXN
6. wound RNA + ATP + H2O = unwound RNA + ADP + phosphate + H+
   enzyme:  (EC 5.6.2.e)
   note: natural substrates, nucleotide
   ids: MetaCyc RXN-11109
7. ATP + H2O + supercoiled duplex DNA = ADP + phosphate + H+ + single stranded DNA
   enzyme: DNA 3'-5' helicase (EC 5.6.2.4)
   note: natural substrates, nucleotide
   ids: MetaCyc RXN-11135
8. ATP + H2O + supercoiled duplex DNA = ADP + phosphate + single stranded DNA
   enzyme: DNA 5'-3' helicase (EC 5.6.2.3)
   note: natural substrates, nucleotide
   ids: MetaCyc RXN0-4261
9. DNA:RNA duplex + ATP + H2O = single stranded DNA + ribonucleate + ADP + phosphate
   enzyme:  (EC 5.6.2)
   note: natural substrates, nucleotide
   ids: MetaCyc RXN0-7388
10. double-stranded DNA = single-stranded DNA
   enzyme: DNA 5'-3' helicase (EC 5.6.2.3)
   note: natural substrates, nucleotide
   ids: BRENDA BS363967
11. supercoiled DNA = relaxed DNA
   enzyme: DNA topoisomerase (EC 5.6.2.1)
   note: natural substrates, generic, nucleotide
   ids: BRENDA BS444407
12. DNA + ATP + H2O = DNA + ADP + phosphate
   enzyme: DNA topoisomerase (ATP-hydrolysing) (EC 5.6.2.2)
   note: natural substrates, nucleotide
   ids: BRENDA BS424385
13. supercoiled DNA + ATP + H2O = relaxed DNA + ADP + phosphate
   enzyme: DNA topoisomerase (ATP-hydrolysing) (EC 5.6.2.2)
   note: natural substrates, generic, nucleotide
   ids: BRENDA BS1298
14. negatively supercoiled DNA + ATP + H2O = positively supercoil DNA + ADP + phosphate
   enzyme: DNA topoisomerase (ATP-hydrolysing) (EC 5.6.2.2)
   note: natural substrates, generic, nucleotide
   ids: BRENDA BS429352
15. supercoiled pBR322 DNA + ATP + H2O = relaxed pBR322 DNA + ADP + phosphate
   enzyme: DNA topoisomerase (ATP-hydrolysing) (EC 5.6.2.2)
   note: natural substrates, generic, nucleotide
   ids: BRENDA BS444408